The role of nSMase2 in TNFA mediated inflammatory response in monocytic cells
Neutral sphingomyelinase 2 regulates inflammatory responses in monocytes/macrophages induced by TNF-α. Fatema Al-Rashed, et al. Sci Rep. 2020;10:16802. PMC7544688, Figure 6

Schematic illustration of the role of nSMase2 in TNF-α mediated inflammatory response in monocytic cells. The pathway highlights that disruption of nSMase2 activity by GW4869 or SMPD3 suppresses TNF-α induced production of inflammatory markers (CD11c, MCP-1, IL-1β) in monocytic cells. SM, sphingomyelin.

Text mining of the figure suggests these Homo sapiens genes: TNF, SMPD2, MAPK14, MAPK3, MAPK8, MAPK11, MAPK13, MAPK12, MAPK1, MAPK9, MAPK10, MAK, SMPD3, IKBKG, IL1B, CCL2, NFKB1, NFKB2, REL, RELA, RELB, ITGAX, FOS, FOSB, FOSL2, JUN, JUNB, FOSL1, JUND, CHUK, IKBKB
